Pathway figure: Proline metabolic pathway
Paper: The Metabolism of Proline as Microenvironmental Stress Substrate. James M. Phang, et al. J Nutr. ;138(10):2008S-2015S. PMC2692276, Figure 1

Caption: Proline metabolic pathway. Abbreviations: PRO, proline; P5C, pyrroline-5-carboxylate; X-PRO, imidodipeptide with proline as carboxyl terminus; Y-HyPro, imidodipeptide with hydroxyproline as carboxyl terminus; GLU, glutamate; GSA, glutamic-γ-semialdehyde; ORN, ornithine; ARG, arginine. Numbers designate unlabeled enzymes: 1, P5C synthase; 2, P5C dehydrogenase; 3, ornithine aminotransferase; 4, spontaneous reaction; 5, urea cycle enzymes.
